Reaction: 1,2-Diacyl-sn-glycerol(16:1(9Z)/20:5(5Z,8Z,11Z,14Z,17Z)) + Phosphatidylethanolamine(16:0/16:1(9Z)) = Triacylglycerol (16:1(9Z)/20:5(5Z,8Z,11Z,14Z,17Z)/16:1(9Z)) + 1-hexadecanoyl-sn-glycero-3-phosphoethanolamine
Not balanced or not checked.
Compounds:
- 1,2-Diacyl-sn-glycerol(16:1(9Z)/20:5(5Z,8Z,11Z,14Z,17Z)) (MNXM1091529; biggM:12dgr1619Z205n3)
- Phosphatidylethanolamine(16:0/16:1(9Z)) (MNXM1093846; biggM:pe1601619Z)
- Triacylglycerol (16:1(9Z)/20:5(5Z,8Z,11Z,14Z,17Z)/16:1(9Z)) (MNXM1094203; biggM:tag1619Z205n31619Z)
- 1-hexadecanoyl-sn-glycero-3-phosphoethanolamine (MNXM32511; chebi:73004), C21H44NO7P, charge 0, SMILES CCCCCCCCCCCCCCCC(=O)OC[C@@H](O)COP(=O)([O-])OCC[NH3+]

The same reaction in each source database:
- BiGG: 1-Acyl-sn-glycero-3-phosphoethanolamine (n-C16:0) + Triacylglycerol (16:1(9Z)/20:5(5Z,8Z,11Z,14Z,17Z)/16:1(9Z)) = 1,2-Diacyl-sn-glycerol(16:1(9Z)/20:5(5Z,8Z,11Z,14Z,17Z)) + Phosphatidylethanolamine(16:0/16:1(9Z))

Names: Phospholipid: diacylglycerol acyltransferase (16:1(9Z)/20:5(5Z,8Z,11Z,14Z,17Z)/16:1(9Z))

Source identifiers: BiGG PLDAGAT_HDE_EPA_HDE_PE_10_c
MetaNetX MNXR161300
